CCM2L (Homo sapiens): relations recorded in Comparative Toxicogenomics Database
This database curates links between chemicals and genes. Its gene-to-gene pairs are inferred by rule, often only because both genes are linked to the same chemical, so the cited papers may not show a direct effect.

CCM2L has its expression controlled by EGF [PMID 24758408]; NOG [PMID 27188386].
CCM2L is affected by 17beta-estradiol [PMID 24758408, 31614463]; BKM120 [PMID 36139627]; Licochalcone B [PMID 33647349]; N(alpha)-methyl-L-tryptophan [PMID 31054353]; S-(1,2-dichlorovinyl)-L-cysteine [PMID 35811015]; aldehyde [PMID 25014914]; benzo[a]pyrene [PMID 27901495, 32234424]; bis(2-ethylhexyl) phthalate [PMID 31163220]; bisphenol A [PMID 25047013]; butanal [PMID 26079696]; carbamazepine [PMID 25979313]; dorsomorphin [PMID 27188386]; entinostat [PMID 26272509, 27188386]; lipopolysaccharide [PMID 35811015]; malathion [PMID 37047231]; nickel atom [PMID 25583101]; pentanal [PMID 26079696]; phenylmercury acetate [PMID 26272509, 27188386]; propanal [PMID 26079696]; sotorasib [PMID 36139627]; thimerosal [PMID 27188386]; trametinib [PMID 36139627]; trichostatin A [PMID 26272509, 27188386]; valproic acid [PMID 23179753, 24383497, 25979313, 26272509, 27188386]; vorinostat [PMID 26272509, 27188386].